iHN637: Nitrate Reduction Pathway
Organism: Clostridium ljungdahlii DSM 13528
5 reactions and 9 genes.

1. Nitrite transport in via proton symport, reversible (NO2t2r)
   H+ [extracellular space] + Nitrite [extracellular space] <=> H+ [cytosol] + Nitrite [cytosol]
   Genes: CLJU_RS11675

2. Nitrite Reductase (hydroxylamine forming) (NTRIR5)
   2 Ferredoxin (reduced form 4:2) + 5 H+ + Nitrite => 2 Ferredoxin (oxidized form 4:2) + H2O + Hydroxylamine  (cytosol)
   Genes: CLJU_RS11680 and CLJU_RS11685 and CLJU_RS11690

3. Hydroxylamine reductase (HAMR), EC 1.7.99.1, 1.7.1.10
   2 H+ + Hydroxylamine + NADH => H2O + NAD+ + Ammonium  (cytosol)
   Genes: CLJU_RS13445 or CLJU_RS03805

4. Nitrate transport in via proton symport (NO3t2)
   H+ [extracellular space] + Nitrate [extracellular space] => H+ [cytosol] + Nitrate [cytosol]
   Genes: CLJU_RS11675

5. Nitrate reductase (ferredoxin) (NTRARf)
   Ferredoxin (reduced form 4:2) + 2 H+ + Nitrate => Ferredoxin (oxidized form 4:2) + H2O + Nitrite  (cytosol)
   Genes: CLJU_RS11670 and CLJU_RS11665 and CLJU_RS11660

Genes: CLJU_RS13445, CLJU_RS03805, CLJU_RS11675, CLJU_RS11670, CLJU_RS11665, CLJU_RS11660, CLJU_RS11680, CLJU_RS11685, CLJU_RS11690